Pathway: hydrogen sulfide biosynthesis
Organism: Shewanella denitrificans (strain OS217 / ATCC BAA-1090 / DSM 15013)

Class: Sulfur metabolism

Sub-pathway: sulfite from sulfate
Step 1 of 3: Sulfate adenylyltransferase subunit 2, gene cysD (Sden_0959), UniProt Q12QM9, EC 2.7.7.4
  sulfate + ATP + H(+) = adenosine 5'-phosphosulfate + diphosphate [RHEA:18133]
  Evidence for the pathway: by sequence model
Step 2 of 3: Adenylyl-sulfate kinase, gene cysC (Sden_0962), UniProt Q12QM6, EC 2.7.1.25
  adenosine 5'-phosphosulfate + ATP = 3'-phosphoadenylyl sulfate + ADP + H(+) [RHEA:24152]
  Evidence for the pathway: by sequence model

Sub-pathway: hydrogen sulfide from sulfite (NADPH route)
Step 1 of 1: Sulfite reductase [NADPH] hemoprotein beta-component, gene cysI (Sden_0933), UniProt Q12QQ5, EC 1.8.1.2
  hydrogen sulfide + 3 NADP(+) + 3 H2O = sulfite + 3 NADPH + 4 H(+) [RHEA:13801]
  Cofactors: siroheme, [4Fe-4S] cluster
  Evidence for the pathway: by sequence model
